Curated chemical-gene interactions, Comparative Toxicogenomics Database
Organism: Spodoptera litura

The compound results in increased expression of mRNA:
- CSP1, CSP10, CSP11, CSP12, CSP13, CSP19, CSP2, CSP20, CSP3, CSP4, CSP5, CSP6, CSP7, CSP8, CSP9, GOBP1, GOBP2, OBP1, OBP10, OBP11, OBP17, OBP19D, OBP2, OBP28A, OBP3, OBP49A (PMID 29198202)

The compound results in decreased expression of mRNA:
- CSP18 (PMID 29198202)

Interactions in context:
- CSP18 mRNA results in decreased susceptibility to the compound (PMID 29198202)

Compound: fipronil (MeSH C082360)
